Pathway figure: Nanoparticle-Encapsulated Camptothecin: Epigenetic Modulation in DNA Repair Mechanisms in Colon Cancer Cells
Paper: Nanoparticle-Encapsulated Camptothecin: Epigenetic Modulation in DNA Repair Mechanisms in Colon Cancer Cells. Aisha Farhana, et al. Molecules. 2021 Sep;26(17):5414. PMC8434408, F5
Possible Homo sapiens genes, matched automatically to the figure's text: SSB, EXO1, PMS2, MSH2, MSH6, MLH1, MSH3, MLH3, PCNA

Caption: Visualization of the GSEA-enriched genes from the leading-edge subset of the mismatch repair pathway in CPT-CEF-treated colon cancer cells. The pathway was extracted from the KEGG database, and the GSEA-enriched genes obtained from the data set were highlighted red. The underexpression of these genes is predicted to have an impact in the downstream signaling involved during mismatch repair.
